A KEGG ortholog group

[Functional classification]
* KEGG Orthology (KO) > Brite Hierarchies > Protein families: metabolism > Cytochrome P450
* Cytochrome P450 > Cytochrome P450, bacteria type > CYP114 family

This ortholog is cytochrome P450 family 114.
KEGG ortholog K21117
Symbol: CYP114

[Cross-references]
* COG: COG2124

[References]
* Tully RE et al. Identification and sequencing of a cytochrome P450 gene cluster from Bradyrhizobium japonicum. Biochim Biophys Acta 1398:243-55 (1998) PMID:9655913
